4-hydroxy-2-keto-5-methyl-6-oxo-3-hexenoate (cpd25587) in ModelSEED biochemistry

formula C7H7O5, charge -1, mass 172.0; SMILES CC(C=O)/C(O)=C\C(=O)C(=O)[O-]; InChIKey HUERLDOVKZMNGE-GORDUTHDSA-M

Synonyms: 4-hydroxy-2-keto-5-methyl-6-oxo-3-hexenoic acid

MetaCyc CPD-9159

Formed in:
- cis,cis-2,4-Dihydroxy-5-methyl-6-oxo-2,4-hexadienoate <=> 4-hydroxy-2-keto-5-methyl-6-oxo-3-hexenoate (rxn45040, EC 5.3.2.-)
Consumed in:
- H2O + 4-hydroxy-2-keto-5-methyl-6-oxo-3-hexenoate => Pyruvate + H+ + 3-Oxo-2-methylpropanoate (rxn41136, EC 3.7.1.-)